# host glycan degradation locus of Bacteroides fragilis (PUL0556)

Experimentally studied polysaccharide utilization locus (dbCAN-PUL).
Substrate: host glycan
Direction: degradation
Organism: Bacteroides fragilis
Genome: NC_016776.1, 1583511-1593729
Loci: BF638R_1323-BF638R_1330
Evidence: gene deletion mutant and growth assay, qRT-PCR, microarray, enzyme activity assay
PMID: 25139987
CAZyme families: GH18,GH97
Paper: Efficient utilization of complex N-linked glycans is a selective advantage for Bacteroides fragilis in extraintestinal infections. 25139987, Proc Natl Acad Sci U S A. 2014 Sep 2;111(35):12901-6. doi: 10.1073/pnas.1407344111. Epub 2014 Aug 19.

Bacteroides fragilis is the most common anaerobe isolated from clinical infections, and in this report we demonstrate a characteristic of the species that is critical to their success as an opportunistic pathogen. Among the Bacteroides spp. in the gut, B. fragilis has the unique ability of efficiently harvesting complex N-linked glycans from the glycoproteins common to serum and serous fluid. This activity is mediated by an outer membrane protein complex designated as Don. Using the abundant serum glycoprotein transferrin as a model, it has been shown that B. fragilis alone can rapidly and efficiently deglycosylate this protein in vitro and that transferrin glycans can provide the sole source of carbon and energy for growth in defined media. We then showed that transferrin deglycosylation occurs in vivo when B. fragilis is propagated in the rat tissue cage model of extraintestinal growth, and that this ability provides a competitive advantage in vivo over strains lacking the don locus.

Genes in order:

BF638R_RS06200, 1-24 (+): CAZyme, GH97
BF638R_RS06205, 1-600 (-): transcription factor, GerE,DBD-SUPERFAMILY + 0038753
BF638R_RS06210, 766-1776 (+): signal transduction protein, FecR
BF638R_RS06215, 2087-5392 (+): transporter, TC 1.B.14.6.13
BF638R_RS06220, 5405-6949 (+): transporter, TC 8.A.46.2.1
BF638R_RS06225, 6977-8029 (+): CAZyme, GH18
BF638R_RS06230, 8047-9183 (+): DUF1735 domain-containing protein
BF638R_RS06235, 9206-10219 (+): DUF1735 domain-containing protein